MNXR200051: prostaglandin-endoperoxide synthase

Reaction: (8Z,11Z,14Z)-eicosatrienoate (MNXM1370278) + a reduced two electron carrier (MNXM36) + 2 O2 (MNXM735438) = prostaglandin H1 (MNXM740264) + Acceptor (MNXM8975) + H2O (WATER)
Not balanced or not checked.
Compounds:
- (8Z,11Z,14Z)-eicosatrienoate (MNXM1370278; chebi:71589), C20H33O2, charge -1, SMILES CCCCC/C=C\C/C=C\C/C=C\CCCCCCC(=O)[O-]
- a reduced two electron carrier (MNXM36; metacycM:Donor-H2), H4*, charge 0, SMILES [H][*]([H])([H])[H]
- O2 (MNXM735438; chebi:15379), O2, charge 0, SMILES O=O
- prostaglandin H1 (MNXM740264; chebi:90793), C20H33O5, charge -1, SMILES CCCCC[C@H](O)/C=C/[C@@H]1[C@@H](CCCCCCC(=O)[O-])[C@@H]2C[C@H]1OO2
- Acceptor (MNXM8975; keggC:C00028)
- H2O (WATER; mnx:WATER), H2O, charge 0, SMILES [H]O[H]
EC numbers: 1.14.99.1 (prostaglandin-endoperoxide synthase)

The same reaction in each source database:
- MetaCyc RXN-23445: di-homo-gamma-linolenate + 2 dioxygen + a reduced two electron carrier => prostaglandin H1 + H2O + an oxidized electron carrier
